LCT (lactase)
Signalling relations curated in SPIKE. Organism: Homo sapiens.

- Upstream: HNF4A regulates (effect not stated) LCT by transcription regulation [Lewinsky 2005, PMID 16301215]
- Interacts with: SRC [PMID 17053785]